poly-cis-Polyprenyl diphosphate (cpd12460) in ModelSEED biochemistry

formula C10H18O7P2, charge -2, mass 312.0

KEGG C04093

Consumed in:
- Isopentenyldiphosphate + poly-cis-Polyprenyl diphosphate <=> PPi + Rubber (rxn06529, EC 2.5.1.20)
- Isopentenyldiphosphate + poly-cis-Polyprenyl diphosphate <=> PPi + poly-cis-Polyprenyl diphosphate longer by one C5 unit (rxn39898)